Organism: Homo sapiens
Category: Metabolic

Description
Metabolites of Bisphenol A diglycidyl ether are predicted with biotransformer.

Proteins
Cytochrome P450 1A2 (CYP1A2, P05177); Cytochrome P450 3A4 (CYP3A4, P08684)

Compounds and other labels in the diagram
Bisphenol A; Liver

References
PMID 35536252

Pathway: Bisphenol A diglycidyl ether Predicted Metabolism Pathway (PW176482)